EC 4.2.2.23: rhamnogalacturonan endolyase

Other names: alpha-L-rhamnopyranosyl-(1->4)-alpha-D-galactopyranosyluronide lyase; Rgase B; RG-lyase; rhamnogalacturonase B
Class: Lyases (EC 4.-.-.-) > Carbon-oxygen lyases (EC 4.2.-.-) > Acting on polysaccharides (EC 4.2.2.-)
Reaction catalysed:
- Endotype eliminative cleavage of L-alpha-rhamnopyranosyl-(1->4)-alpha-D-galactopyranosyluronic acid bonds of rhamnogalacturonan I domains in ramified hairy regions of pectin leaving L-rhamnopyranose at the reducing end and 4-deoxy-4,5-unsaturated D-galactopyranosyluronic acid at the non-reducing end
Comments:
- The enzyme is part of the degradation system for rhamnogalacturonan I in Bacillus subtilis strain 168 and Aspergillus aculeatus.
Cofactors recorded on its proteins: Ca(2+) (1), Mn(2+) (1)

Swiss-Prot proteins (24 in 14 organisms):
- Aspergillus aculeatus: rglA (Q00019)
- Aspergillus clavatus (strain ATCC 1007 / CBS 513.65 / DSM 816 / NCTC 3887 / NRRL 1 / QM 1276 / 107): rglA (A1C995)
- Aspergillus fischeri (strain ATCC 1020 / DSM 3700 / CBS 544.65 / FGSC A1164 / JCM 1740 / NRRL 181 / WB 181) (Neosartorya fischeri): rglA (A1D9P9), rglB (A1D144)
- Aspergillus flavus (strain ATCC 200026 / FGSC A1120 / IAM 13836 / NRRL 3357 / JCM 12722 / SRRC 167): rglA (B8NCU7), rglB (B8N5T6)
- Aspergillus fumigatus (strain ATCC MYA-4609 / CBS 101355 / FGSC A1100 / Af293) (Neosartorya fumigata): rglA (Q4W9T6), rglB (Q4WR79)
- Aspergillus fumigatus (strain CBS 144.89 / FGSC A1163 / CEA10) (Neosartorya fumigata): rglA (B0YEH9), rglB (B0XPA2)
- Aspergillus nidulans (strain FGSC A4 / ATCC 38163 / CBS 112.46 / NRRL 194 / M139) (Emericella nidulans): rglA (Q5AX45), rglB (Q5AZ85), rglC (Q5B5P1)
- Aspergillus niger: rglA (Q8NJK5)
- Aspergillus niger (strain ATCC MYA-4892 / CBS 513.88 / FGSC A1513): rglA (A2R2L1), rglB (A5ABH4)
- Aspergillus oryzae (strain ATCC 42149 / RIB 40) (Yellow koji mold): rglA (Q2U0Q1), rglB (Q2UDJ8), rglC (Q2U5P7)
- Aspergillus terreus (strain NIH 2624 / FGSC A1156): rglA (Q0CVU1), rglB (Q0C7K7)
- Bacillus subtilis (strain 168): yesW (O31526)
- Dickeya dadantii (strain 3937) (Erwinia chrysanthemi (strain 3937)): rhiE (Q8RJP2)
- Neurospora crassa (strain ATCC 24698 / 74-OR23-1A / CBS 708.71 / DSM 1257 / FGSC 987): asd-1 (P78710)
